# Profenamine hydrochloride (JAN)
KEGG drug D01118
Also called: Ethopropazine hydrochloride; Parkin (TN); Parsidol (TN)

[Properties]
Formula: C19H24N2S. HCl
Exact mass: 348.1427
Mol weight: 348.93

[Efficacy]
Antiparkinsonian, Muscarinic acetylcholine receptor antagonist

[Diseases]
Parkinsonism

[Pathways of the targets]
Neuroactive ligand-receptor interaction (hsa04080)
Cholinergic synapse (hsa04725)

[Class]
Neuropsychiatric agent
DG01491  Muscarinic cholinergic receptor antagonist
DG01745  Anticholinergic antiparkinson agent

[Classification]
Anatomical Therapeutic Chemical (ATC) classification > N NERVOUS SYSTEM > N04 ANTI-PARKINSON DRUGS > N04A ANTICHOLINERGIC AGENTS > N04AA Tertiary amines > N04AA05 Profenamine
Drug groups > Neuropsychiatric agent > DG01491  Muscarinic cholinergic receptor antagonist > DG01745  Anticholinergic antiparkinson agent > DG00855  Profenamine
Target-based classification of drugs > G Protein-coupled receptors > Rhodopsin family > Acetylcholine (muscarinic) > CHRM

[Comment]
Phenothiazine derivative
ATC code: N04AA05
Chemical structure group: DG00855

[Cross-references]
CAS: 1094-08-2
PubChem: 7848181
ChEBI: 31568
LigandBox: D01118
J-GLOBAL: J252.869J
